MNXR185810: reaction in the MetaNetX namespace

Reaction: CO2 + a (5Z)-3-oxo-tetradec-5-enoyl-[acp] + ACP = a (3Z)-dodec-3-enoyl-[acp] + Malonyl-acyl-carrierprotein-
Not balanced or not checked.
Compounds:
- CO2 (MNXM13; chebi:16526), CO2, charge 0, SMILES O=C=O
- a (5Z)-3-oxo-tetradec-5-enoyl-[acp] (MNXM147906; metacycM:5Z-3-oxo-tetradec-5-enoyl-ACPs), C28H47N3O10PS*2, charge -1, SMILES [*]N[C@@H](COP(=O)([O-])OCC(C)(C)[C@@H](O)C(=O)NCCC(=O)NCCSC(=O)CC(=O)C/C=C\CCCCCCCC)C([*])=O
- ACP (MNXM740696; seedM:cpd11493)
- a (3Z)-dodec-3-enoyl-[acp] (MNXM147905; metacycM:3Z-dodec-3-enoyl-ACPs), C26H45N3O9PS*2, charge -1, SMILES [*]N[C@@H](COP(=O)([O-])OCC(C)(C)[C@@H](O)C(=O)NCCC(=O)NCCSC(=O)C/C=C\CCCCCCCC)C([*])=O
- Malonyl-acyl-carrierprotein- (MNXM731940; seedM:cpd11492)

The same reaction in each source database:
- ModelSEED rxn44589: 9 H+ + Malonyl-acyl-carrierprotein- + 3Z-dodec-3-enoyl-ACPs = CO2 + ACP + 5Z-3-oxo-tetradec-5-enoyl-ACPs
